Coenzyme F420 biosynthesis in Halobacterium salinarum (strain ATCC 700922 / JCM 11081 / NRC-1) (Halobacterium halobium)

Class: Cofactor biosynthesis

Member: 2-phospho-L-lactate guanylyltransferase, gene cofC (VNG_1935C), UniProt Q9HNV0, EC 2.7.7.68
  (2S)-2-phospholactate + GTP + H(+) = (2S)-lactyl-2-diphospho-5'-guanosine + diphosphate [RHEA:63424]
  Evidence for the pathway: by sequence model
Member: 2-phospho-L-lactate transferase, gene cofD (VNG_1429C), UniProt Q9HPX4, EC 2.7.8.28
  (2S)-lactyl-2-diphospho-5'-guanosine + 7,8-didemethyl-8-hydroxy-5-deazariboflavin = oxidized coenzyme F420-0 + GMP + H(+) [RHEA:63444]
  Cofactors: Mg(2+)
  Evidence for the pathway: by sequence model
Member: Coenzyme F420:L-glutamate ligase, gene cofE (VNG_2586C), UniProt Q9HME1, EC 6.3.2.31, 6.3.2.34
  oxidized coenzyme F420-0 + GTP + L-glutamate = oxidized coenzyme F420-1 + GDP + phosphate + H(+) [RHEA:30555]
  oxidized coenzyme F420-1 + GTP + L-glutamate = oxidized coenzyme F420-2 + GDP + phosphate + H(+) [RHEA:30523]
  Cofactors: Mg(2+), Mn(2+), K(+)
  Evidence for the pathway: by sequence model
